Hematological Disease
Organism: Homo sapiens
Source: DisGeNet, disease

Members (8):
- ALAD, FAS, GAR1, KLF1, MTHFR, MTR, SLC4A1, XK